Lax1 (MGI:MGI:2443362)
GO-CAM causal activity model. Organism: Mus musculus.

Annotated activities:
- Lax1 acts causally upstream of or within lymphocyte activation [PMID 15843560]
- Lax1 acts causally upstream of or within immunoglobulin production [PMID 15843560]
- Lax1 acts causally upstream of or within antigen receptor-mediated signaling pathway [PMID 15843560]